palmitoyl-protein thioesterase 1
Class: enzyme
Family: Ester bond enzymes
Genes: human PPT1; mouse Ppt1; rat Ppt1

Ligands:
ezurpimtrostat (inhibitor, inhibition; human; PMID 34740311)